MNXR169942: reaction in the MetaNetX namespace

Reaction: UDP + H(+) + 17alpha-estradiol 3-O-(beta-D-glucuronate) = UDP-alpha-D-glucuronate + 17alpha-estradiol
Mass and charge balanced.
Compounds:
- UDP (MNXM1102128; chebi:58223), C9H11N2O12P2, charge -3, SMILES O=C1C=CN([C@@H]2O[C@H](COP(=O)([O-])OP(=O)([O-])[O-])[C@@H](O)[C@H]2O)C(=O)N1
- H(+) (MNXM1; mnx:PROTON), H, charge 1, SMILES [H+]
- 17alpha-estradiol 3-O-(beta-D-glucuronate) (MNXM735925; chebi:57529), C24H31O8, charge -1, SMILES C[C@]12CC[C@@H]3C4=C(C=C(O[C@@H]5O[C@H](C(=O)[O-])[C@@H](O)[C@H](O)[C@H]5O)C=C4)CC[C@H]3[C@@H]1CC[C@H]2O
- UDP-alpha-D-glucuronate (MNXM1104890; chebi:58052), C15H19N2O18P2, charge -3, SMILES O=C1C=CN([C@@H]2O[C@H](COP(=O)([O-])OP(=O)([O-])O[C@H]3O[C@H](C(=O)[O-])[C@@H](O)[C@H](O)[C@H]3O)[C@@H](O)[C@H]2O)C(=O)N1
- 17alpha-estradiol (MNXM732972; chebi:17160), C18H24O2, charge 0, SMILES C[C@]12CC[C@@H]3C4=C(C=C(O)C=C4)CC[C@H]3[C@@H]1CC[C@H]2O

The same reaction in each source database:
- Rhea 52868: 17alpha-estradiol + UDP-alpha-D-glucuronate = 17alpha-estradiol 3-O-(beta-D-glucuronate) + UDP + H(+)
